PDE3A (phosphodiesterase 3A, cGMP-inhibited)
Signalling relations curated in SPIKE. Organism: Homo sapiens.

Interacts with: YWHAZ [PMID 15161933]